MNXR119310: reaction in the MetaNetX namespace

Reaction: L-rhamnulofuranose = L-rhamnulose
Mass and charge balanced.
Compounds:
- L-rhamnulofuranose (MNXM38657; metacycM:CPD-16567), C6H12O5, charge 0, SMILES C[C@@H]1OC(O)(CO)[C@H](O)[C@H]1O
- L-rhamnulose (MNXM731755; chebi:17897), C6H12O5, charge 0, SMILES C[C@H](O)[C@H](O)[C@@H](O)C(=O)CO

The same reaction in each source database:
- MetaCyc RXN-15356: keto-L-rhamnulose => L-rhamnulofuranose
- ModelSEED rxn41328: L-Rhamnulose = CPD-16567
